MNXR119087: reaction in the MetaNetX namespace

Reaction: Aurachin B epoxide = Aurachin A
Mass and charge balanced.

The same reaction in each source database:
- KEGG R12054: Aurachin B epoxide <=> Aurachin A
- MetaCyc RXN-15028: aurachin B epoxide => aurachin A
- ModelSEED rxn45516: H+ + aurachin B epoxide = aurachin A
